Pathway figure: Cytokine regulated alterations to the splenic microenvironment during experimental visceral leishmaniasis
Paper: Cytokines and splenic remodelling during Leishmania donovani infection. Marcela Montes de Oca, et al. Cytokine X. 2020 Dec;2(4):100036. PMC7885873, F1
Text mining of the figure suggests these Homo sapiens genes: TNF, NTRK2, CCR7, PRDM1, CCL21, CCL19, CXCL13, TRA, LAG3, CXCL12

Caption: Cytokine regulated alterations to the splenic microenvironment during experimental visceral leishmaniasis. Splenic architecture is highly compartmentalised in the steady state (left hand panel) and alters significantly post infection (right hand panel). Open circled letters A- T indicate key changes or underlying mechanism involved in this remodelling process (see text for further details). (A) In the steady state red and white pulp are segregated by a marginal zone punctuated by marginal zone bridging channels (B) Increased angiogenesis and neovascularisation during infection. (C) Neovascularisation of the white pulp was found to be closely associated with F4/80hi CD11blo macrophages during infection. (D) TNF mediates killing of MZM (marginal zone macrophages) during infection. (E) MZM localisation maintained by CCL21 and CCL19 expression under steady state conditions. (F) Excessive TNF production in the red and white pulp induces IL-10 production. (G) IL-10 suppresses CCR7-dependent DC migration causing spatial segregation between DCs and T cells during infection. (H) IRF7 is upregulated in infected macrophages and is a source of TNF, IL-10 and MMP-9 during infection. (I) Blimp-1 (encoded by Prdm1) induces IL-10 production which serves to protect against TNF-mediated pathology during infection. (J) IFN-I suppress protective CD4+ T cell responses but is required for IL-10 production during infection. (K) TLR7-IRF5 pathway sensitises IFNγ+ CD4+ T cells to TRAIL-mediated cell death during infection. (L) Disorganisation of the white pulp has been associated with high levels of MMP-9 during infection. (M) The perivascular stromal system (PVS) act as a pathway to guide T cells and DCs into appropriate areas of the spleen under steady state conditions. (N) Increased hematopoietic activity and stromal cells supports the development of regulatory DCs during infection. (O) CXCL13 production by FDCs and the stromal network is required for the maintenance of lymphoid follicles under steady state conditions. (P) Increased CXCL12, BAFF and APRIL prolongs plasma cell survival during infection. (Q) inflammatory monocytes specifically impaired the remodelling of Meca32+ and CD31+ vasculature in the red pulp during infection. (R) lymphoid tissue inducer (Lti) cells interact with immune and stromal populations to maintain the splenic architecture under steady state conditions. (S) Lti cells are displaced from the PALS to the red pulp during infection. (T) Increased production of IgG in the red pulp during infection. Abbreviations: FRC (fibroblast reticular cell) network, FDC (follicular dendritic cell) network, PALS (periarteriolar lymphoid sheath), DZ (dark zone), LZ (light zone). B: B cell, T: T cell, MZB: marginal zone B cell, M: monocyte, N: neutrophil. Size and shapes of cells are drawn for illustrative purposes only.
